Pathway figure: Proposed model for the role of mitochondrial biogenesis process in developmental fluoride neurotoxicity and protective action of RSV
Paper: SIRT1-dependent mitochondrial biogenesis supports therapeutic effects of resveratrol against neurodevelopment damage by fluoride. Qian Zhao, et al. Theranostics. 2020;10(11):4822-4838. PMC7163447, F9
Possible Homo sapiens genes, matched automatically to the figure's text: SIRT1, TFAM, NRF1

Caption: A proposed model for the role of mitochondrial biogenesis process in developmental fluoride neurotoxicity and protective action of RSV. Mitochondrial biogenesis process plays a vital role in developmental fluoride neurotoxicity. Improvement in mitochondrial biogenesis by TFAM overexpression causes restoration of mitochondrial function, thus alleviating neurotoxic effects of fluoride. Importantly, RSV protects against developmental fluoride neurotoxicity by enhancing mitochondrial biogenesis and function activated by SIRT1-dependent PGC-1α/NRF1/TFAM signaling pathway, which is suppressed by SIRT1 antagonist NIC. Images of hippocampus, vacuum blood-collection tubes and developmental children were modified from http://p.ayxbk.com/image s/5/5b/Hippocampus_and_seahorse_cropped.JPG; https://www.hellorf.com/image/show/146119724?source=zcool&term=tubes%20prepared, and http://www.jianbihua.cc/renwu/31334_2.html, respectively, with permission.
